Ro64-6198
Type: synthetic organic

Targets:
- NOP receptor [OPRL1] (agonist, selective; pEC50 7.4; human; PMID 11006485)
- NOP receptor [OPRL1] (agonist, full agonist, selective; pKi 9.4; human; PMID 10758169, 11006485)